Pyridoxine 5'-phosphate biosynthesis in Burkholderia orbicola (strain AU 1054)

Class: Cofactor biosynthesis

Sub-pathway: pyridoxine 5'-phosphate from D-erythrose 4-phosphate
Step 3 of 5: Phosphoserine aminotransferase, gene serC (Bcen_0563), UniProt Q1BY31, EC 2.6.1.52
  O-phospho-L-serine + 2-oxoglutarate = 3-phosphooxypyruvate + L-glutamate [RHEA:14329]
  4-(phosphooxy)-L-threonine + 2-oxoglutarate = (R)-3-hydroxy-2-oxo-4-phosphooxybutanoate + L-glutamate [RHEA:16573]
  Cofactors: pyridoxal 5'-phosphate
  Location: Cytoplasm
  Function: Catalyzes the reversible conversion of 3-phosphohydroxypyruvate to phosphoserine and of 3-hydroxy-2-oxo-4-phosphonooxybutanoate to phosphohydroxythreonine.
  Evidence for the pathway: by sequence model
